VPS33A (Homo sapiens): relations recorded in Comparative Toxicogenomics Database

VPS33A is affected by Lactic Acid [PMID 30851411]; N(alpha)-methyl-L-tryptophan [PMID 31054353]; Resveratrol [PMID 23557933]; acrolein [PMID 32699268]; alpha-pinene [PMID 32699268]; benzo[a]pyrene [PMID 27901495]; bisphenol A [PMID 33376534]; doxorubicin [PMID 29803840]; ivermectin [PMID 32959892]; lead diacetate [PMID 22839698]; lead(0) [PMID 28903495]; methylmercury chloride [PMID 28001369]; nickel atom [PMID 23195993]; ozone [PMID 32699268, 35430440]; perfluorohexanesulfonic acid [PMID 25812627, 37995155]; perfluorononanoic acid [PMID 25812627]; perfluorooctanoic acid [PMID 25812627]; sodium arsenite [PMID 30528433]; volatile organic compound [PMID 32699268]; zinc protoporphyrin [PMID 22839698].